Rhodium(ii)-catalyzed C–H aminations using N-mesyloxycarbamates: reaction pathway and by-product formation †Electronic supplementary information (ESI) available: DFT-optimized geometries; tables containing ΔE, EZPE, imaginary frequencies, ΔH, and ΔG values for all of the DFT-optimized geometries. See DOI: 10.1039/c8sc03153c
Rhodium(ii)-catalyzed C–H aminations using N-mesyloxycarbamates: reaction pathway and by-product formation †Electronic supplementary information (ESI) available: DFT-optimized geometries; tables containing ΔE, EZPE, imaginary frequencies, ΔH, and ΔG values for all of the DFT-optimized geometries. See DOI: 10.1039/c8sc03153c . Emna Azek, et al. Chem Sci. 2019 Jan 21;10(3):718-729. PMC6340404, Scheme 4

. Proposed catalytic cycle for the rhodium-catalyzed C–H amination with N-mesyloxycarbamates.
